TM0766 regulon
Thermotoga sp. RQ2, RegPrecise 3

Biological process: Hypothetical ABC transporter
Regulator family: GntR/Others
Regulator locus tag: TRQ2_0160
Regulog: TM0766 - Thermotogales
Regulator type: Transcription factor
Regulation mode: repressor
Size: 4 genes in 1 operons
Method: comparative genomics reconstruction; positions are relative to the first gene's start codon

Regulated operons:
Operon TM0766-TM0765-TM0764-TM0763
  Site: GTGTAATAGTATAATATTACAG at -35 (score 7.4)
  TM0766 (TRQ2_0160): hypothetical regulator TM0766, GntR family
  TM0765 (TRQ2_0161): hypothetical ABC transporter, ATP-binding protein
  TM0764 (TRQ2_0162): Hypothetical ABC transporter, permease protein
  TM0763 (TRQ2_0163): protein of unknown function DUF74
